MNXR179353: HEMEOSYN-RXN

Reaction: diphosphate + hemeO = (2E,6E)-farnesyl diphosphate + Heme
Not balanced or not checked.
Compounds:
- diphosphate (MNXM11; chebi:33019), HO7P2, charge -3, SMILES [H]OP(=O)([O-])OP(=O)([O-])[O-]
- hemeO (MNXM727785; seedM:cpd11313), C49H56FeN4O5, charge -2, SMILES C=CC1=C(C)C2=N/C1=C\C1=C(C)C(CCC(=O)[O-])=C3/C=C4\N=C(/C=C5/C(C)=C(C(O)CC/C=C(\C)CC/C=C(\C)CCC=C(C)C)/C(=C/2)N5[Fe]N13)C(C)=C4CCC(=O)[O-]
- (2E,6E)-farnesyl diphosphate (MNXM1363833; chebi:175763), C15H25O7P2, charge -3, SMILES CC(C)=CCC/C(C)=C/CC/C(C)=C/COP(=O)([O-])OP(=O)([O-])[O-]
- Heme (MNXM78362; seedM:cpd00028), C34H30FeN4O4, charge -2, SMILES C=CC1=C(C)C2=N/C1=C\C1=C(C)C(CCC(=O)[O-])=C3/C=C4\N=C(/C=C5/C(C)=C(C=C)/C(=C/2)N5[Fe]N13)C(C)=C4CCC(=O)[O-]

The same reaction in each source database:
- ModelSEED rxn30695 (HEMEOSYN-RXN; reac_412): Heme + Farnesyldiphosphate = PPi + hemeO
